Automatic matches of the figure's words to Homo sapiens gene names (unchecked): TLR3, MAVS, ELF4, IRF3, ATG13, MTOR

Caption: Pharmacodynamic mechanism of TCM against HSV-1. Anti-HSV-1 effects of TCM are mainly concentrated on the following three aspects: (i) TCM counteracts HSV-1 by regulating autophagy. mTOR (mammalian target of rapamycin) functions as a negative autophagy regulator. LFE can induce autophagy via decreasing the phosphorylation of mTOR and p70S6K (ribosomal p70S6 kinase). Consequently, Beclin-1 and LC3 (microtubule-associated protein 1 light chain 3)-II are activated, leading to autophagy-mediated clearance of HSV-1 []; (ii) TCM exerts anti-viral effects by enhancing immunity. For instance, as ingredients in the HCWEs, quercetin (1) and isoquercitrin (2) inhibit NF-κB (nuclear factor-kappa B) activation []. Dpo (32) also improves the organism’s immunity against HSV-1 in a STING-dependent manner, hence contributing to a sustained and significant increase in IRF7 (interferon regulatory factor 7) []. Similarly, APS (33) (astragalus polysaccharide) promots immunological function by markedly increasing the expression of TNF-α (tumor necrosis factor-α), IL-6 (interleukin-6), TLR3 (toll-like receptor 3), and NF-κB provoked by HSV-1 []. From another perspective, IRF3 (interferon regulatory factor 3) can also be phosphorylated, and phosphorylated IRF3 activated type I interferon expression by binding to ISRE (interferon-stimulated response element) []. However, after autophagy-dependent STING delivery of TBK1 (TANK-binding kinase 1) to endosomal/lysosomal compartments, provoked ULK1 (unc-51 like autophagy activating kinase 1) can subsequently inhibit STING (Stimulator of Interferon Genes) function by phosphorylation S366, and IRF3 function is suppressed, thus preventing the persistent transcription of innate immune genes []. Mitochondria, the main organelles in eukaryotic cells, play an important role in antiviral process partially due to the mitochondrial localiazation of MAVS (Mitochondrial antiviral-signaling protein). Interestingly, the NEMO (the regulatory subunit of the IKK complex) dependent cGAS-MAVS-TBK1 signaling pathway is essential for IRF3 and NF-κB activation []; and (iii) TCM exerts antiviral effects by inhibiting HSV-1 replication or inactivation of HSV-1 in the process of viral attachment/absorption/penetration. HCWEs and quercetin (1) inhibit the infection of HSV-1 via blocking of viral binding and penetration. Additionally, HCWEs, Norcepharadione B (3), and curcumin (35) can inhibit viral replication [,,]. Notoginsenoside ST-4 (21) prevents HSV-1 from penetrating into cells and effectively blocks the synthesis of vp5 []. NN-B-5 interrupts the formation of αTIF/C1/Oct-1/GARAT multiprotein/DNA complexes, resulting in reduced expression of ICP0 (infected cell polypeptide 0) and ICP4 []. HSV-1, which can escape from various antiviral pathways, can cascade linearly and express immediate early (IE), early (E), and late (L) genes. After expression of the L gene, the cells produce a large number of mature viral particles, causing the cells to rupture and die. Bold numbers in parentheses refer to the numbers of corresponding compounds.
Paper: Traditional Chinese Medicine as a Potential Source for HSV-1 Therapy by Acting on Virus or the Susceptibility of Host. Wen Li, et al. Int J Mol Sci. 2018 Oct;19(10):3266. PMC6213986, F2
Pathway figure: Pharmacodynamic mechanism of TCM against HSV-1
